Disease: Alzheimer's disease
Species: Homo sapiens
Database: PhosphoSitePlus disease-associated sites

Proteins with increased modification (25):
- APLP2 (amyloid beta precursor like protein 2): T736-p increased; PMID 14970211
- RAF1 (Raf-1 proto-oncogene, serine/threonine kinase): S259-p increased; S338-p increased; Y341-p increased; Y340-p increased; PMID 17064357
- SRPK2 (SRSF protein kinase 2): T492-p increased; PMID 28826672
- JUN (Jun proto-oncogene, AP-1 transcription factor subunit): S63-p increased; PMID 28814543
- PPP1R1B (protein phosphatase 1 regulatory inhibitor subunit 1B): T75-p increased; PMID 26178297
- TRAPPC6A (trafficking protein particle complex subunit 6A): S35-p increased (aggregates in human brain cortex); PMID 25650666
- PPP2CA (protein phosphatase 2 catalytic subunit alpha): Y307-p increased; PMID 18208556
- DPYSL2 (dihydropyrimidinase like 2): S518-p increased; S522-p increased; T509-p increased; PMID 10757975
- MAP2K1 (mitogen-activated protein kinase kinase 1): S222-p increased; S218-p increased; PMID 17064357
- NEFM (neurofilament medium chain): S620-p increased; S672-p increased; S685-p increased; S788-p increased; S646-p increased; S837-p increased; S783-p increased; S667-p increased; S736-p increased; S659-p increased; S680-p increased; S615-p increased; S641-p increased; S33-p increased; PMID 20624930, 21828286
- MLKL (mixed lineage kinase domain like pseudokinase): S358-p increased; T357-p increased; PMID 28758999
- FCGR2B (Fc gamma receptor IIb): Y273-p increased; PMID 27834631
- MAP2 (microtubule associated protein 2): S1702-p increased; S1706-p increased; PMID 21828286
- SQSTM1 (sequestosome 1): S349-p increased (neurofibrillary tangles are positive for S349); PMID 24886973
- PSEN1 (presenilin 1): S310-p increased; PMID 28132667
- RPS6KB1 (ribosomal protein S6 kinase B1): T444-p increased (p70S6K T421/S424 phosphorylation correlates with tau phosphorylation in AD brains); S447-p increased (p70S6K T421/S424 phosphorylation correlates with tau phosphorylation in AD brains); PMID 16364302
- SNCA (synuclein alpha): S129-p increased (Lewybody disease); PMID 19889641
- APP (amyloid beta precursor protein): T668-p mutation of site (Pin1 binds to the pT668-Pro motif but not when mutated to Ala.); T668-p increased; T729-p increased; K670-sm mutation of site; S679-p increased (accumulation in the parenchyma and vasculature and is largely restricted to late-stage AD); PMID 16554819, 14970211, 17634293, 1302033, 16705182, 25556395
- MAP2K2 (mitogen-activated protein kinase kinase 2): S226-p increased; S222-p increased; PMID 17064357
- DNM1L (dynamin 1L): S40-p increased (blocking phosphorylation is neuroprotective in models); S44-p increased (blocking phosphorylation is neuroprotective in models); PMID 25192600
- STMN1 (stathmin 1): S25-p increased (increased in some schizophrenic patients; decreased in patients with Alzheimer's disease); S38-p increased (increased in some schizophrenic patients; not significantly changed in patients with the Alzheimer's disease); PMID 16925597
- LGMN (legumain): S226-p increased; PMID 28826672
- NEFH (neurofilament heavy chain): S801-p increased; S716-p increased; S648-p increased; S744-p increased; S640-p increased; S546-p increased; S710-p increased; S580-p increased; S702-p increased; S620-p increased; S948-p increased; PMID 20624930, 21828286
- MARCKS (myristoylated alanine rich protein kinase C substrate): S147-p increased; S132-p increased; S46-p increased; T150-p increased; PMID 27557632
- MAP1B (microtubule associated protein 1B): S1396-p increased; S1779-p increased; S1400-p increased; PMID 21828286

Proteins with decreased modification (3):
- GSK3B (glycogen synthase kinase 3 beta): S9-p decreased; PMID 15033922, 22278060
- WWOX (WW domain containing oxidoreductase): Y33-p decreased; PMID 15126504
- YWHAQ (tyrosine 3-monooxygenase/tryptophan 5-monooxygenase activation protein theta): S232-p decreased (Triton X-100 insoluble fraction; associated with clinical and pathological severity); PMID 28695147

Proteins with changes both ways (2):
- BACE1 (beta-secretase 1): T252-p increased; S498-p decreased (decreased in AD brains); PMID 26317805, 28946017
- MAPT (microtubule associated protein tau): S396-p increased; S413-p decreased; T231-p increased (potential biomarker for Alzheimer's as distinct from other dementias. Phosphorylation occurs at early and later stages of AD.); S199-p increased (potential biomarker for Alzheimer's as distinct from other dementias. Phosphorylation occurs at early and later stages of AD.); T181-p increased (increased in early-onset Alzheimer disease patients, as compared to  frontotemporal lobar degeneration or normal control patients. AD was highest, and FTLD higher than normal controls.); S214-p increased; S404-p increased (S396 and S304 are hyperphosphorylated in the CSF of AD patients as compared with normal controls. useful diagnostic marker of AD); S396-p increased (S396 and S304 are hyperphosphorylated in the CSF of AD patients as compared with normal controls. useful diagnostic marker of AD); T231-p increased (AD diagnostic tool); T181-p increased; S202-p increased; T212-p increased; S199-p increased; T217-p increased; S404-p increased; S262-p increased; T205-p increased; S422-p increased; S416-p increased; S185-p increased; S400-p increased; S238-p increased; T414-p increased; S237-p increased; S356-p increased; T403-p increased; Y197-p increased; T231-p increased; S210-p increased; T175-p increased; S409-p increased; S235-p increased; S198-p increased; S412-p increased; S184-p increased; S413-p increased; S422-p decreased (The tangles associated with Alzheimer's disease are correlated with a loss of phosphorylation at S422 in those cells.  However, phosphorylation of S422 appears to precede the cleavage event and may serve to protect Tau from cleavage.); S396-p increased (Antibodies to phosphorylated  S396/404 stain brain sections early in the disease.); S404-p increased (Antibodies to phosphorylated  S396/404 stain brain sections early in the disease.); Y394-p increased; S320-p increased; T175-p increased (T175 phosphorylation induced increased fibril formation in ALS patient samples with cognitive impairment.); S324-p increased; PMID 8318230, 8930358, 12766916, 15136685, 16645045, 11943712, 15324364, 17314187, 8506352, 19451179, 19659459, 9832145 and 14 more
